A KEGG ortholog group

Reactions catalysed:
  Phosphatidylcholine + H2O <=> 1-Acyl-sn-glycero-3-phosphocholine + Fatty acid (R01315)
  Phosphatidylcholine + H2O <=> 1-Acyl-sn-glycero-3-phosphocholine + Arachidonate (R01317)
  Phosphatidylethanolamine + H2O <=> 1-Acyl-sn-glycero-3-phosphoethanolamine + Fatty acid (R02053)
  Phosphatidylcholine + H2O <=> 1-Acyl-sn-glycero-3-phosphocholine + Linoleate (R07064)
  O-1-Alk-1-enyl-2-acyl-sn-glycero-3-phosphoethanolamine + H2O <=> 1-(1-Alkenyl)-sn-glycero-3-phosphoethanolamine + Carboxylate (R07379)
  1-Radyl-2-acyl-sn-glycero-3-phosphocholine + H2O <=> 1-Organyl-2-lyso-sn-glycero-3-phosphocholine + Carboxylate (R07387)
  Phosphatidylcholine + H2O <=> 1-Acyl-sn-glycero-3-phosphocholine + (9Z,12Z,15Z)-Octadecatrienoic acid (R07859)

Pathways:
  Glycerophospholipid metabolism (map00564)
  Ether lipid metabolism (map00565)
  Arachidonic acid metabolism (map00590)
  Linoleic acid metabolism (map00591)
  alpha-Linolenic acid metabolism (map00592)
  Metabolic pathways (map01100)
  Biosynthesis of secondary metabolites (map01110)
  MAPK signaling pathway (map04010)
  Ras signaling pathway (map04014)
  Phospholipase D signaling pathway (map04072)
  Necroptosis (map04217)
  Vascular smooth muscle contraction (map04270)
  VEGF signaling pathway (map04370)
  Platelet activation (map04611)
  Fc epsilon RI signaling pathway (map04664)
  Fc gamma R-mediated phagocytosis (map04666)
  Glutamatergic synapse (map04724)
  Serotonergic synapse (map04726)
  Long-term depression (map04730)
  Inflammatory mediator regulation of TRP channels (map04750)
  GnRH signaling pathway (map04912)
  Ovarian steroidogenesis (map04913)
  Oxytocin signaling pathway (map04921)
  Choline metabolism in cancer (map05231)

Diseases:
  Gastrointestinal ulceration, recurrent, with dysfunctional platelets (H02504)

Functional classification:
  Enzymes > 3. Hydrolases > 3.1  Acting on ester bonds > 3.1.1  Carboxylic-ester hydrolases > 3.1.1.4  phospholipase A2

Name of this ortholog: cytosolic phospholipase A2
KEGG ortholog K16342
Symbol: PLA2G4, CPLA2
EC: 3.1.1.4

Genes in model organisms:
  Homo sapiens (human): PLA2G4B, PLA2G4E, PLA2G4F, PLA2G4D, PLA2G4A, PLA2G4C, JMJD7-PLA2G4B
  Mus musculus (house mouse): Pla2g4a, Pla2g4b, Pla2g4c, Pla2g4f, Pla2g4e, Pla2g4d
  Rattus norvegicus (rat): Pla2g4a, Pla2g4e, Pla2g4b, Pla2g4c, Pla2g4d, Pla2g4f
  Danio rerio (zebrafish): pla2g4cl1, si:ch73-55i23.1, pla2g4aa, zgc:101699, pla2g4ab, pla2g4f.2, pla2g4f.1

Cross-references:
  GO: 0004623

References:
  Schaloske RH and Dennis EA. The phospholipase A2 superfamily and its group numbering system. Biochim Biophys Acta 1761:1246-59 (2006) doi:10.1016/j.bbalip.2006.07.011
  Ghosh M et al. Identification of the expressed form of human cytosolic phospholipase A2beta (cPLA2beta): cPLA2beta3 is a novel variant localized to mitochondria and early endosomes. J Biol Chem 281:16615-24 (2006) doi:10.1074/jbc.M601770200
  Song C et al. Molecular characterization of cytosolic phospholipase A2-beta. J Biol Chem 274:17063-7 (1999) doi:10.1074/jbc.274.24.17063
